SynGO synapse annotation of Cpeb4
GO-CAM causal activity model. Organism: Rattus norvegicus.
Rationale: CPEB4 is detected in the PSD fraction from IP from hippocampal neurons 21 DIV. Adittionally, CPEB4 immunofluorescence seems to be enriched in areas juxtaposed to synaptophysin-positive pre-synapses (primary rat hippocampal neurons as decribed in Huang et al., 2002). 24/9/2017 Pim - Literal: "Finally, both CPEB3 and CPEB4, when fused to GFP, were detected in dendrites, often as puncta (Figure 5C)" - Literal: "Taken together, these data show that CPEB3 and CPEB4 are expressed in only partially overlapping regions of the brain; within hippocampal neurons, where both are expressed, they appear to be synaptic." - The mRNA translation data is too poorly shown in this paper lacking clear synaptic relevance although looking at AMPAR translation.. Experimental description: 24/9/2017 Pim - Information on tissues and OE constructs used in Fig.5 are not stated by the authors. Authors contacted in email dd. 24/9/2017 ([e-mail address]). Answer: "rat" cultured neurons. GFP-hCPEB3 and GFP-hCPEB4 (human). Thank, Yi-Shuian - Rat species was selected based on the localization in the PSD fraction.

Annotated activities:
1. activity of Cpeb4 [cell fractionation, cell-based assay, confocal microscopy, immunodetection assay, over expression analysis, qualitative western immunoblotting: PMID 17024188]
   occurs in: postsynapse (part of hippocampal formation) [PMID 17024188]

Gene products: Cpeb4